KCNJ3: innate immunity interactions
Curated in InnateDB. Organism: Homo sapiens.

ADRB2 interacts with KCNJ3 (physical association). affinity chromatography technology, PMID 12297500; coimmunoprecipitation, epithelial cell, embryonic kidney cell line, PMID 12297500
DRD4 interacts with KCNJ3 (physical association). affinity chromatography technology, PMID 12297500; coimmunoprecipitation, fibroblast, kidney, PMID 12297500
KCNJ6 interacts with KCNJ3 (physical association). coimmunoprecipitation, fibroblast, kidney, PMID 12297500